Organism: Erwinia carotovora subsp. atroseptica SCRI1043
Source: RegPrecise 3
Regulator type: Transcription factor
Regulation mode: repressor
Size: 5 genes in 2 operons
Method: comparative genomics reconstruction; positions are relative to the first gene's start codon

Regulated operons:
- bioA. Site: CTGTCAACC-(16)-GGTTTACGA at -43 (score 8.7). Genes: bioA (ECA2826): Adenosylmethionine-8-amino-7-oxononanoate aminotransferase (EC 2.6.1.62).
- bioB-bioF-bioC-bioD. Site: TCGTAAACC-(16)-GGTTGACAG at -86 (score 8.7). Genes: bioB (ECA2825): Biotin synthase (EC 2.8.1.6); bioF (ECA2824): 8-amino-7-oxononanoate synthase (EC 2.3.1.47); bioC (ECA2823): Biotin synthesis protein bioC; bioD (ECA2822): Dethiobiotin synthetase (EC 6.3.3.3).

Regulon: BirA regulon
Biological process: Biotin biosynthesis
Effector: Biotin
Regulator family: BirA
Regulator locus tag: ECA0214
Regulog: BirA - Enterobacteriales
